Hemoglobin subunit beta (gene HBB, UniProt P68871, HMDBP01625, locus 11p15.5); also called Beta-globin, Hemoglobin beta chain, LVV-hemorphin-7

Organism: Homo sapiens
General function: Involved in iron ion binding
Specific function: LVV-hemorphin-7 potentiates the activity of bradykinin, causing a decrease in blood pressure
Domains: Globin (PF00042)

Associated metabolites:
Heme; Nitric oxide; Oxygen

Gene Ontology:
Component: hemoglobin complex; macromolecular complex; protein complex
Function: heme binding; cation binding; metal ion binding; binding; transition metal ion binding; iron ion binding; ion binding; oxygen binding
Process: establishment of localization; transport; oxygen transport; gas transport

References:
PMID 14702039, PMID 15489334, PMID 16916647, PMID 18083107, PMID 1019344, PMID 6254664, PMID 16175509, PMID 13872627, PMID 1575724, PMID 8401300, PMID 2581851, PMID 4555506, PMID 4531009, PMID 635569, PMID 7358733, PMID 3718478, PMID 1520632, PMID 8637569, PMID 9843411, PMID 10588683, PMID 16904236, PMID 4123689, PMID 1195378, PMID 1177322, PMID 7373648, PMID 6726807, PMID 1567857, PMID 1507231, PMID 8377203, PMID 8642597, PMID 9521756, PMID 9830011, PMID 12454462, PMID 1115799, PMID 186485, PMID 1971109, PMID 8330974, PMID 721609, PMID 4850241, PMID 3707969, PMID 3654265, PMID 8718692, PMID 3384710, PMID 6166590, PMID 6629823, PMID 1247583, PMID 1138922, PMID 992050, PMID 6434492, PMID 1814856, PMID 8641705, PMID 8602627, PMID 2399911, PMID 1511986, PMID 1301199, PMID 8111050, PMID 8811317, PMID 1917539, PMID 3666141, PMID 1487420, PMID 826083, PMID 3754244, PMID 2513289, PMID 8745430, PMID 8144352, PMID 429365, PMID 1787097, PMID 4639022, PMID 2101840, PMID 6618888, PMID 8330972, PMID 7173395, PMID 1634367, PMID 3744871, PMID 7693620, PMID 3557994, PMID 1540659, PMID 3384708, PMID 3691763, PMID 6629824, PMID 2384314, PMID 7338468, PMID 893142, PMID 1517102, PMID 2634671, PMID 3838976, PMID 8330979, PMID 3937824, PMID 891976, PMID 3623975, PMID 7161106, PMID 3384709, PMID 668922, PMID 8522332, PMID 6629822, PMID 9761252, PMID 3384707, PMID 6857757, PMID 4129558, PMID 6687721, PMID 13897827, PMID 6526653, PMID 4852224, PMID 1917537, PMID 7238856, PMID 2599880, PMID 1917530, PMID 7338469, PMID 6259091, PMID 2599881, PMID 2079435, PMID 8280608, PMID 8704193, PMID 10398311, PMID 11300351, PMID 11300344, PMID 11939514, PMID 12144064, PMID 12603091, PMID 12908805, PMID 15481886